Organism: Homo sapiens
Type: enzyme
EC: 2.7.11.12
General function: Involved in protein serine/threonine kinase activity
Specific function: ATP + a protein = ADP + a phosphoprotein
Domains: cNMP_binding (PF00027), Pkinase (PF00069)

Associated metabolites
Adenosine triphosphate; ADP

Gene Ontology
Function: protein kinase activity; catalytic activity; protein serine/threonine kinase activity; cyclic nucleotide-dependent protein kinase activity; cgmp-dependent protein kinase activity; transferase activity, transferring phosphorus-containing groups; purine nucleoside binding; adenyl nucleotide binding; adenyl ribonucleotide binding; atp binding; nucleoside binding; kinase activity; transferase activity; binding
Process: metabolic process; protein amino acid phosphorylation; phosphorylation; cellular metabolic process; phosphate metabolic process; phosphorus metabolic process

References
PMID 17344846, PMID 8607838, PMID 7498513, PMID 9535793, PMID 15555551

Protein: cGMP-dependent protein kinase 2 (gene PRKG2, UniProt Q13237, HMDBP01125, locus 4q13.1-q21.1); also called cGK 2, cGK2, cGKII, cGMP-dependent protein kinase II